Vpreb3 (MGI:MGI:98938)
GO-CAM causal activity model. Organism: Mus musculus.

Annotated activities:
- Vpreb3 acts causally upstream of or within negative regulation of immunoglobulin production [sequence orthology: GO_REF:0000008]
- Vpreb3 has no recorded molecular function [no data found: GO_REF:0000015]
Other statements:
- Vpreb3 (located in endoplasmic reticulum) [sequence orthology: GO_REF:0000008]